Organism: Oryza sativa

Steps, following the curated links (steps without a link are placed after those that make their inputs):

(1) dimethylallyltransferase
Equation: IPPP + DMAPP -> PPi + GPP
Takes place in: plastid stroma
Catalyst: dimethylallyltranstransferase, dimethylallyltranstransferase activity (EC 2.5.1.1)
Dimethylallyl-PP is converted into geranyl-PP by enzymatic activity of dimethylallyltranstransferase.
Where:
  IPPP = isopentenyl diphosphate(3-)
  DMAPP = prenyl diphosphate
  GPP = geranyl diphosphate
  dimethylallyltranstransferase = any of polyprenyl synthetase (LOC_OS06G46450.1) (SPS1), polyprenyl synthetase (LOC_OS01G50760.1) (LOC4324245), polyprenyl synthetase (LOC_OS05G46580.1) (Os05g0543400), polyprenyl synthetase (LOC_OS01G50050.1), polyprenyl synthetase (LOC_OS04G56210.1) (Os04g0657100), polyprenyl synthetase (LOC_OS04G56230.1), dimethylallyltranstransferase (LOC_OS08G09370.1)
Follows, from another pathway: isopentenyl-diphosphate delta-isomerase
Followed by: step 2
Leads on, in another pathway, to: (2E,6E)-farnesyl diphosphate synthase

(2) (2E,6E)-farnesyl diphosphate synthase
Equation: IPPP + GPP -> PPi + FAPP
Takes place in: plastid stroma
Catalyst: (2E,6E)-farnesyl diphosphate synthase, (2E,6E)-farnesyl diphosphate synthase activity (EC 2.5.1.10)
Geranyl-PP is converted to trans,trans-farnesyl diphosphate by enzymatic activity of (2E,6E)-farnesyl diphosphate synthase.
Where:
  FAPP = 2-trans,6-trans-farnesyl diphosphate(3-)
  (2E,6E)-farnesyl diphosphate synthase = any of (2E,6E)-farnesyl diphosphate synthetase (LOC_OS07G39270.1) (Os07g0580900), (2E,6E)-farnesyl diphosphate synthase (LOC_OS01G14580.1) (LOC_Os05g14580), polyprenyl synthetase (LOC_OS01G50760.1) (LOC4324245), polyprenyl synthetase (LOC_OS01G50050.1), polyprenyl synthetase (LOC_OS05G46580.1) (Os05g0543400), geranylgeranyl pyrophosphate synthetase (LOC_OS02G44780.1) (Os02g0668100)

(3) 3-phosphoshikimate 1-carboxyvinyltransferase
Equation: IPPP + FAPP -> geranylgeranyl diphosphate + PPi
Takes place in: plastid stroma
Catalyst: 3-phosphoshikimate 1-carboxyvinyltransferase, geranylgeranyl diphosphate synthase activity (EC 2.5.1.29)
Trans,trans-farnesyl diphosphate is converted to geranylgeranyl diphosphate by enzymatic activity of 3-phosphoshikimate 1-carboxyvinyltransferase.
Where:
  geranylgeranyl diphosphate = 2-trans,6-trans,10-trans-geranylgeranyl diphosphate
  3-phosphoshikimate 1-carboxyvinyltransferase = any of 3-phosphoshikimate 1-carboxyvinyltransferase (LOC_OS09G33930.1) (Os09g0514400), 3-phosphoshikimate 1-carboxyvinyltransferase (LOC_OS01G53600.1) (Os01g0737800)
Follows, from another pathway: (2E,6E)-farnesyl diphosphate synthase

Members (12): LOC4324245, LOC_OS01G50050.1, LOC_OS08G09370.1, LOC_Os04g56230, LOC_Os05g14580, Os01g0737800, Os02g0668100, Os04g0657100, Os05g0543400, Os07g0580900, Os09g0514400, SPS1

Name of the pathway: Geranylgeranyldiphosphate biosynthesis II (plastidic)
Plant Reactome R-OSA-1119545; GO: geranylgeranyl diphosphate biosynthetic process (GO:0033386)

Part of: Secondary metabolism

geranylgeranyldiphosphate biosynthesis II (plastidic)
Developed by Gramene.org